Serine
Homo sapiens, Comparative Toxicogenomics Database, MeSH D012694

Serine results in increased expression of mRNA:
- ATF4, ATF6, ATF6B, ATXN3, BAX, CALR, CANX, CCT4, CCT7, DERL2, DNAJB2, DNAJB9, DNAJC3, DNAJC4, EDEM1, EIF2A, ERP44, HERPUD1, HSPA1L (PMID 29098664)

Serine results in decreased expression of mRNA:
- CEBPB, HSPA1B, HTRA4, MAPK10, PPP1R15A, SREBF1, UBE2G2, VCP (PMID 29098664)

Serine results in increased activity of protein:
- HSF1 (PMID 34170685)

Serine results in increased expression of protein:
- P4HB (PMID 28975502)

Effects on cell and tissue processes:
- [malaoxon results in increased alpha-amino acid metabolic process] which results in increased abundance of Serine, in Hep G2 Cells (PMID 30673264)
- [Malathion results in increased alpha-amino acid metabolic process] which affects the metabolism of Serine, in Hep G2 Cells (PMID 30673264)
- [Malathion results in increased alpha-amino acid metabolic process] which results in increased abundance of Serine, in Hep G2 Cells (PMID 30673264)
- [[Melatonin co-treated with ortho-topolin riboside] affects amino acid metabolic process] which results in decreased abundance of Serine, in A549 Cells (PMID 38325522)
- [[Melatonin co-treated with ortho-topolin riboside] affects amino acid metabolic process] which results in decreased abundance of Serine, in Lung, Cell Line, Tumor (PMID 38325522)
- [ortho-topolin riboside affects amino acid metabolic process] which results in decreased abundance of Serine, in Lung, Cell Line, Tumor (PMID 35066937, 38325522)
- [ortho-topolin riboside affects amino acid metabolic process] which results in decreased abundance of Serine, in A549 Cells (PMID 35066937)
- [[Pyruvaldehyde co-treated with Liraglutide] affects cellular metabolic process] which results in increased abundance of Serine, in Neural Stem Cells, Cell Line, Tumor (PMID 35985417)
- [[Vehicle Emissions results in increased abundance of Air Pollutants] which affects cellular metabolic process] which affects the abundance of Serine, in Lung (PMID 37141245)
- Serine results in increased negative regulation of toxin transport, in MCF-7 Cells (PMID 28174119)
- Serine results in increased negative regulation of toxin transport, in Neural Stem Cells, Cell Line, Tumor (PMID 28174119)
- Serine results in increased negative regulation of toxin transport, in Astrocytes, Cell Line, Tumor (PMID 28174119)
- [Serine results in increased negative regulation of toxin transport] which results in decreased import of beta-N-methylamino-L-alanine, in MCF-7 Cells (PMID 28174119)
- [Serine results in increased negative regulation of toxin transport] which results in decreased import of beta-N-methylamino-L-alanine, in Neural Stem Cells, Cell Line, Tumor (PMID 28174119)
- [Serine results in increased negative regulation of toxin transport] which results in decreased import of beta-N-methylamino-L-alanine, in Astrocytes, Cell Line, Tumor (PMID 28174119)
- [[Air Pollutants results in increased abundance of [Particulate Matter co-treated with Nitrogen Dioxide]] which affects serine family amino acid metabolic process] which affects the abundance of Serine, in Serum (PMID 35091019)
